EC 3.2.1.4: cellulase

Reaction catalysed:
- Endohydrolysis of (1->4)-beta-D-glucosidic linkages in cellulose, lichenin and cereal beta-D-glucans
Other names: avicelase; beta-1,4-endoglucan hydrolase; beta-1,4-glucanase; carboxymethyl cellulase; celludextrinase; endo-1,4-beta-D-glucanase; endo-1,4-beta-D-glucanohydrolase; endo-1,4-beta-glucanase; endoglucanase
Comments:
- Will also hydrolyze 1,4-linkages in beta-D-glucans also containing 1,3-linkages.
Class: Hydrolases (EC 3.-.-.-) > Glycosylases (EC 3.2.-.-) > Glycosidases, i.e. enzymes hydrolyzing O- and S-glycosyl compounds (EC 3.2.1.-)
Cofactors recorded on its proteins: Ca(2+) (3), Mn(2+) (1)
Pathways recorded on its proteins:
- Glycan metabolism; cellulose degradation (14)
- Glycan metabolism; bacterial cellulose biosynthesis (6)
- Glycan degradation; xylan degradation (3)
- Glycan metabolism; hemicellulose degradation (1)

Swiss-Prot proteins (214 in 100 organisms):
- Acetivibrio thermocellus (Hungateiclostridium thermocellum) (Clostridium thermocellum): celA (P0C2S2), celC (P0C2S3), celD (P0C2S4), celX (P15329)
- Acetivibrio thermocellus (strain ATCC 27405 / DSM 1237 / JCM 9322 / NBRC 103400 / NCIMB 10682 / NRRL B-4536 / VPI 7372) (Clostridium thermocellum): celE (P10477), celA (A3DC29), celB (P04956), celC (A3DJ77), celD (A3DDN1), celF (P26224), celG (Q05332), celH (P16218), celI (Q02934)
- Acidothermus cellulolyticus (strain ATCC 43068 / DSM 8971 / 11B): Acel_0614 (P54583)
- Alicyclobacillus acidocaldarius subsp. acidocaldarius (strain ATCC 27009 / DSM 446 / BCRC 14685 / JCM 5260 / KCTC 1825 / NBRC 15652 / NCIMB 11725 / NRRL B-14509 / 104-IA) (Bacillus acidocaldarius): celB (C8WQ08)
- Arabidopsis thaliana (Mouse-ear cress): At1g75680 (Q8LCP6), At2g32990 (O48766), At2g44540 (O64889), At2g44550 (O64890), At2g44560 (Q8S8Q4), At2g44570 (O80497), At3g43860 (Q8VYG3), At4g02290 (O81416), At4g09740 (Q9SZ90), At4g11050 (Q8L7I0), CEL2 (Q9SRX3), At4g23560 (Q9SUS0), KOR3 (Q9STW8), GH9B16 (Q9SVJ4), At4g39000 (Q8GY58), At4g39010 (Q93YQ7), KOR (Q38890), At1g19940 (Q9FXI9), CEL5 (Q2V4L8), At1g23210 (O49296), At1g48930 (Q9M995), At1g64390 (Q42059), KOR2 (O04478), CEL1 (Q9CAC1), CEL3 (Q9C9H5)
- Aspergillus aculeatus: P22669
- Aspergillus clavatus (strain ATCC 1007 / CBS 513.65 / DSM 816 / NCTC 3887 / NRRL 1 / QM 1276 / 107): celB (A1CG87)
- Aspergillus fischeri (strain ATCC 1020 / DSM 3700 / CBS 544.65 / FGSC A1164 / JCM 1740 / NRRL 181 / WB 181) (Neosartorya fischeri): celB (A1D932), eglB (A1DME8)
- Aspergillus flavus (strain ATCC 200026 / FGSC A1120 / IAM 13836 / NRRL 3357 / JCM 12722 / SRRC 167): celB (B8NW70), eglB (B8MW97)
- Aspergillus fumigatus (strain ATCC MYA-4609 / CBS 101355 / FGSC A1100 / Af293) (Neosartorya fumigata): celB (Q4WAJ6)
- Aspergillus fumigatus (strain CBS 144.89 / FGSC A1163 / CEA10) (Neosartorya fumigata): celB (B0YBX0)
- Aspergillus kawachii (strain NBRC 4308) (White koji mold) (Aspergillus awamori var. kawachi): eglB (Q96WQ8), cekA (Q12679)
- Aspergillus nidulans (strain FGSC A4 / ATCC 38163 / CBS 112.46 / NRRL 194 / M139) (Emericella nidulans): celB (Q5B7R2), eglA (Q5BDU5), eglB (Q1HFS8)
- Aspergillus niger: eglB (O74706)
- Aspergillus niger (strain ATCC MYA-4892 / CBS 513.88 / FGSC A1513): eglB (A2QPC3)
- Aspergillus oryzae (strain ATCC 42149 / RIB 40) (Yellow koji mold): celB (Q2TX26), eglB (Q2UPQ4)
- Aspergillus terreus (strain NIH 2624 / FGSC A1156): celB (Q0CC84)
- Aspergillus versicolor: C0HJH0
- Bacillus pumilus (Bacillus mesentericus): eglA (Q5YLG1)
- Bacillus sp. (strain KSM-330): P29019
- Bacillus sp. (strain KSM-522): P28622
- Bacillus sp. (strain KSM-635): P19424
- Bacillus subtilis: bglC (P07983), bglC (P23549)
- Bacillus subtilis (strain 168): eglS (P10475)
- Butyrivibrio fibrisolvens: end1 (P20847), celA (P22541), ced1 (P23658)
- Caldicellulosiruptor saccharolyticus (Caldocellum saccharolyticum): celA (P22534), celB (P10474), manA (P22533)
- Cellulomonas fimi: cenA (P07984), cenB (P26225), cenD (P50400)
- Cellulomonas fimi (strain ATCC 484 / DSM 20113 / JCM 1341 / CCUG 24087 / LMG 16345 / NBRC 15513 / NCIMB 8980 / NCTC 7547 / NRS-133): cenC (P14090)
- Cellulomonas uda: P18336
- Cellvibrio japonicus (strain Ueda107) (Pseudomonas fluorescens subsp. cellulosa): celA (P10476), celB (P18126), celC (P27033)
- Clostridium cellulovorans (strain ATCC 35296 / DSM 3052 / OCM 3 / 743B): engB (P28621), engD (P28623)
- Clostridium longisporum: celA (P54937)
- Clostridium saccharobutylicum: eglA (P15704)
- Clostridium sp. (strain F1): celC307 (P23340)
- Cryptopygus antarcticus (Antarctic springtail): D3GDK4
- Dickeya dadantii (strain 3937) (Erwinia chrysanthemi (strain 3937)): celY (P27032), celZ (P07103)
- Dictyostelium discoideum (Social amoeba): celA (P22699)
- Escherichia coli (strain K12): bcsZ (P37651)
- Escherichia coli O157:H7: bcsZ (Q8X5L9)
- Evansella cellulosilytica (strain ATCC 21833 / DSM 2522 / FERM P-1141 / JCM 9156 / N-4) (Bacillus cellulosilyticus): celA (P06566), celB (P06565), celC (P19570)
- Fibrobacter succinogenes (Bacteroides succinogenes): endA (P23665)
- Fibrobacter succinogenes (strain ATCC 19169 / S85): cel-3 (P14250)
- Fomes meliae (Fomitopsis meliae): C0HLV0
- Fusarium oxysporum (Fusarium vascular wilt): P46236, P46237, P46239, P45699
- Gloeophyllum trabeum (Brown rot fungus) (Agaricus trabeus): P84194, P84196, P84195
- Halalkalibacter akibai (strain ATCC 43226 / DSM 21942 / CIP 109018 / JCM 9157 / 1139) (Bacillus akibai): P06564
- Hominimerdicola alba (Ruminococcus albus): Eg I (P16216), Eg IV (Q07940), celA (P23660), celB (P23661)
- Martelella endophytica: cel5A (A0A023VXA2)
- Microbulbifer sp. (strain ALW1): MaCel5A (A0A8A1G1R1)
- Mycosarcoma maydis (Corn smut fungus) (Ustilago maydis): EGL1 (P54424)
- Mycothermus thermophilus (Soft-rot fungus) (Humicola insolens): CEL7B (P56680), EG-1 (Q12622), CMC3 (Q12624), P43316, cel6B (Q7SIG5)
- Mytilus edulis (Blue mussel): P82186
- Neocallimastix patriciarum (Rumen fungus): CELB (Q12647)
- Neurospora crassa (strain ATCC 24698 / 74-OR23-1A / CBS 708.71 / DSM 1257 / FGSC 987): gh5-1 (Q7SDR1)
- Novacetimonas hansenii (Komagataeibacter hansenii): cmcAX (P37696)
- Oryza sativa subsp. indica (Rice): GLU6 (A2XYW8)
- Oryza sativa subsp. japonica (Rice): GLU2 (Q84R49), GLU4 (Q7XTH4), GLU3 (Q7XUK4), GLU6 (Q0J930), Os05g0129200 (P0C1U5), Os05g0212300 (Q6L4I2), Os06g0247900 (Q654U4), GLU13 (Q652F9), Os06g0715300 (Q5Z9P8), Os08g0114200 (Q6YXT7), GLU7 (Q5NAT8), GLU15 (Q6ZA06), GLU9 (Q84Q51), GLU11 (Q6H3Z9), GLU12 (Q69NF5), Os09g0533900 (Q69SG5), GLU5 (Q5NAT0), GLU8 (Q8LQ92), GLU14 (Q6Z715), Os02g0151300 (Q67UW5), Os02g0733300 (Q6Z2J3), GLU10 (Q6Z5P2), Os02g0778600 (Q6K7G9), GLU1 (P0C1U4)
- Paenibacillus barcinonensis: celA (O08342)
- Paenibacillus lautus (Bacillus lautus): celA (P29719), celB (P23550)
- Paenibacillus polymyxa (Bacillus polymyxa): P23548
- Pectobacterium atrosepticum (Erwinia carotovora subsp. atroseptica): celN (Q59394)
- Pectobacterium carotovorum subsp. carotovorum (Erwinia carotovora subsp. carotovora): celV (Q47096)
- Pectobacterium parmentieri: celS (P16630), celV1 (Q59395)
- Persea americana (Avocado): CEL1 (P05522), CEL2 (P23666)
- Phaedon cochleariae (Mustard beetle): O97401
- Phanerodontia chrysosporium (White-rot fungus) (Sporotrichum pruinosum): Eg5A (Q66NB7)
- Phaseolus vulgaris (Kidney bean) (French bean): P22503
- Prunus persica (Peach) (Amygdalus persica): P38534
- Pseudomonas fluorescens (strain SBW25): bcsZ (Q8RSY9)
- Pyricularia oryzae (strain 70-15 / ATCC MYA-4617 / FGSC 8958) (Rice blast fungus) (Magnaporthe oryzae): cel12A (G4NAZ1), cel12B (G4N5V2), cel12C (G4NBX2), egl1 (G4NK46)
- Ralstonia nicotianae (strain ATCC BAA-1114 / GMI1000) (Ralstonia solanacearum): egl (P58599)
- Ralstonia solanacearum (Pseudomonas solanacearum): egl (P17974)
- Robillarda sp. (strain Y-20): eg 1 (P23044)
- Ruminiclostridium cellulolyticum (strain ATCC 35319 / DSM 5812 / JCM 6584 / H10) (Clostridium cellulolyticum): celCCA (P17901), celCCC (P37699), celCCD (P25472), celCCF (P37698), celCCG (P37700)
- Ruminiclostridium josui (Clostridium josui): P17877, celB (P37701)
- Ruminococcus flavefaciens: celE (Q05622)
- Saitozyma flava (Cryptococcus flavus): CMC1 (Q04469)
- Salipaludibacillus agaradhaerens (Bacillus agaradhaerens): cel5A (O85465)
- Salmonella typhi: bcsZ (Q8Z289)
- Salmonella typhimurium (strain LT2 / SGSC1412 / ATCC 700720): bcsZ (Q8ZLB7)
- Schizophyllum commune (Split gill fungus): P81190
- Sclerotinia sclerotiorum (White mold) (Whetzelinia sclerotiorum): P21833, P21834
- Sclerotinia sclerotiorum (strain ATCC 18683 / 1980 / Ss-1) (White mold) (Whetzelinia sclerotiorum): CEL1 (A7E584)
- Streptomyces halstedii: celA1 (P33682)
- Streptomyces lividans: celA (P27035)
- Streptomyces reticuli: cel1 (Q05156)
- Streptomyces sp. (strain KSM-9): casA (P13933)
- Thermoanaerobacterium sp: celDZ1a (A0A0U4EBH5)
- Thermobifida fusca (Thermomonospora fusca): celB (P26222), celD (P26221), celE (Q01786)
- Thermobispora bispora (Microbispora bispora): celA (P26414)
- Thermochaetoides thermophila (strain DSM 1495 / CBS 144.50 / DAOM 24625 / IMI 039719) (Chaetomium thermophilum): CTendo45 (G0SF22)
- Thermoclostridium stercorarium (Clostridium stercorarium): xynB (P40942), celZ (P23659)
- Thermothelomyces thermophilus (strain ATCC 42464 / BCRC 31852 / DSM 1799) (Sporotrichum thermophile): eg7A (G2QCS4)
- Trichoderma longibrachiatum: egl1 (Q12714)
- Trichoderma reesei (Filamentous fungus) (Hypocrea jecorina): egl1 (P07981), egl2 (P07982), egl5 (P43317)
- Trichoderma reesei (strain ATCC 56765 / BCRC 32924 / NRRL 11460 / VTT-D-86271 / Rut C-30) (Hypocrea jecorina): egl1 (A0A024SNB7), egl2 (A0A024SH20)
- Trichoderma viride (Hypocrea rufa): P85218
- Verticillium dahliae (strain VdLs.17 / ATCC MYA-4575 / FGSC 10137) (Verticillium wilt): EG1 (G2X188), EG3 (G2XAS5), GH7-1 (G2XCE3), GH7-2 (G2WQW0), GH7-3 (G2WXB9), GH7-4 (G2XH84), GH7-5 (G2WUV0), GH7-6 (G2WZP1)
- Xanthomonas campestris pv. campestris (strain ATCC 33913 / DSM 3586 / NCPPB 528 / LMG 568 / P 25): engXCA (P19487)
- Xanthomonas citri pv. citri (strain 306): bcsZ (P58935)
